# 1,3-beta-glucan synthase
EC 2.4.1.34
Class: Transferases > Glycosyltransferases > Hexosyltransferases
Systematic name: UDP-glucose:(1->3)-beta-D-glucan 3-beta-D-glucosyltransferase
Also called: 1,3-beta-D-glucan---UDP glucosyltransferase; UDP-glucose---1,3-beta-D-glucan glucosyltransferase; callose synthetase; 1,3-beta-D-glucan-UDP glucosyltransferase; UDP-glucose-1,3-beta-D-glucan glucosyltransferase; paramylon synthetase; UDP-glucose-beta-glucan glucosyltransferase; GS-II; (1,3)-beta-glucan (callose) synthase; beta-1,3-glucan synthase; beta-1,3-glucan synthetase; 1,3-beta-D-glucan synthetase; 1,3-beta-D-glucan synthase; 1,3-beta-glucan-uridine diphosphoglucosyltransferase; callose synthase; UDP-glucose-1,3-beta-glucan glucosyltransferase; UDP-glucose:(1,3)beta-glucan synthase; uridine diphosphoglucose-1,3-beta-glucan glucosyltransferase; UDP-glucose:1,3-beta-D-glucan 3-beta-D-glucosyltransferase

[Reaction]
* UDP-glucose + [(1->3)-beta-D-glucosyl]n = UDP + [(1->3)-beta-D-glucosyl]n+1

[Reactions in KEGG]
* 1,3-beta-D-Glucan(n) + UDP-D-glucose <=> 1,3-beta-D-Glucan(n+1) + UDP (R06020)
* UDP-glucose + 1,3-beta-D-Glucan <=> UDP + 1,3-beta-D-Glucan (R03118)

[Substrates]
* UDP-glucose; [(1->3)-beta-D-glucosyl]n

[Products]
* UDP; [(1->3)-beta-D-glucosyl]n+1

[Pathways]
* Starch and sucrose metabolism (map00500)
* Metabolic pathways (map01100)

[Orthologs]
* 1,3-beta-glucan synthase (K00706): budding yeast GSC2, FKS1, FKS3

[History]
* EC 2.4.1.34 created 1972

[References]
* MARECHAL LR and GOLDEMBERG SH. URIDINE DIPHOSPHATE GLUCOSE-BETA-1,3-GLUCAN BETA-3-GLUCOSYLTRANSFERASE FROM EUGLENA GRACILIS. J Biol Chem 239:3163-7 (1964) PMID:14245356
